mir430c-19 (ZFIN:ZDB-MIRNAG-090929-231)
Organism: Danio rerio
Type: Gene Ontology causal activity model

Annotated activities:
- ZDB-MIRNAG-090929-231 acts causally upstream of or within ventricular system development [genetic interaction: PMID 20448148]